Protein: SDCBP (syndecan binding protein)
Species: Homo sapiens
Database: PhosphoSitePlus regulatory sites
Protein type: Adaptor/scaffold; Cell adhesion; Cytokine; Membrane protein, integral; Motility/polarity/chemotaxis; Vesicle
UniProt: O00560

Modified sites with a known effect (5):
- Y4 phosphorylation: ____MSLyPSLEDLK | function: molecular association, regulation | process: cell motility, induced; cytoskeletal reorganization | protein binding: MPRIP (induced) | note: T-cell chemotaxis induced, Rac1 activation and translocation to plasma membrane induced | PMID 22349701
- S6 phosphorylation: __MSLYPsLEDLKVD | function: molecular association, regulation | protein binding: ubiquitin (disrupted) | PMID 21949238
- Y46 phosphorylation: IPHDGNLyPRLYPEL | process: endocytosis, induced; exocytosis, induced | PMID 29109268; 33732417
- S131 phosphorylation: KIGLRLKsIDNGIFV | domain Peptidase_M50; PDZ | function: protein stabilization; molecular association, regulation | process: carcinogenesis, induced; signaling pathway regulation | protein binding: Src (induced); EGFR (induced); FAK (induced) | note: AURKA-SDCBP-EGFR-PI3K-AKT pathway; Inhibits ubiquitination | PMID 32572158
- T200 phosphorylation: RPFERTItMHKDSTG | domain Peptidase_M50; PDZ | function: protein stabilization; molecular association, regulation | process: carcinogenesis, induced; signaling pathway regulation | protein binding: Src (induced); EGFR (induced); FAK (induced) | note: AURKA-SDCBP-EGFR-PI3K-AKT pathway; Inhibits ubiquitination | PMID 32572158
